Organism: Homo sapiens
Category: Metabolic

Description
Metabolites of Vinblastine are predicted with biotransformer.

Proteins
Cytochrome P450 3A4 (CYP3A4, P08684)

Compounds and other labels in the diagram
Liver; Vinblastine

References
PMID 35536252, PMID 11181494, PMID 3460094, PMID 3267210

Pathway: Vinblastine Predicted Metabolism Pathway (SMP0174738, PW176416)